Reaction: 3-Dehydroshikimate + NADP+ <=> 3,5-Dehydroshikimate + NADPH + H+
KEGG reaction R12885

[Equation]
3-Dehydroshikimate + NADP+ <=> 3,5-Dehydroshikimate + NADPH + H+

[Compounds]
* NADPH (C00005, C21H30N7O17P3)
* NADP+ (C00006, C21H29N7O17P3)
* H+ (C00080, H)
* 3-Dehydroshikimate (C02637, C7H8O5)
* 3,5-Dehydroshikimate (C22438, C7H6O5)

[Pathways]
* Biosynthesis of various plant secondary metabolites (map00999)

[Enzymes]
* shikimate dehydrogenase (NADP+) (EC 1.1.1.25)

[Orthologs]
* shikimate dehydrogenase (aroE, K00014): E. coli aroE
* pentafunctional AROM polypeptide (ARO1, K13830): budding yeast ARO1
* 3-dehydroquinate dehydratase / shikimate dehydrogenase (aroDE, DHQ-SDH, K13832): Arabidopsis MEE32
